PLAC9 (Homo sapiens): relations recorded in Comparative Toxicogenomics Database
Gene-to-gene relations here were derived automatically, often by joining two papers through a shared chemical. They need not mean that one gene acts on the other.

PLAC9 has its expression controlled by NOG [PMID 27188386].
PLAC9 is affected by Arsenic [PMID 18414638]; Resveratrol [PMID 23557933]; aflatoxin B1 [PMID 30157460]; aristolochic acid A [PMID 33212167]; benzo[a]pyrene [PMID 27901495]; benzo[a]pyrene diol epoxide I [PMID 20382639]; calcitriol [PMID 16002434]; cytarabine [PMID 21198554]; dorsomorphin [PMID 27188386]; doxorubicin [PMID 29803840]; methylmercury chloride [PMID 34089799]; valproic acid [PMID 23179753, 27188386].